Organism: Bos taurus
Type: enzyme
General function: Energy production and conversion
Specific function: Core subunit of the mitochondrial membrane respiratory chain NADH dehydrogenase (Complex I) that is believed to belong to the minimal assembly required for catalysis. Complex I functions in the transfer of electrons from NADH to the respiratory chain. The immediate electron acceptor for the enzyme is believed to be ubiquinone.

## Associated metabolites
Ubiquinol; QH2; NADH; Ubiquinone; Ubiquinol-6

Protein: NADH-ubiquinone oxidoreductase chain 5 (gene ND5, UniProt Q85BS9, BMDBP00328)